PEMT (Homo sapiens): relations recorded in PathBank
Pathway Commons derived these pairs by rule from the database's reactions. Any PMIDs belong to those reactions, and may not test the pair.

PEMT catalyses a step that follows the step catalysed by GAMT; GNMT.
PEMT catalyses a step that precedes the step catalysed by GAMT; GNMT.